Blvra (MGI:MGI:88170)
GO-CAM causal activity model. Organism: Mus musculus.

Annotated activities:
- Blvra has biliverdin reductase [NAD(P)H] activity; occurs in spleen [PMID 15081633]
- Blvra has biliverdin reductase [NAD(P)H] activity; occurs in placenta [PMID 15081633]
- Blvra has biliverdin reductase [NAD(P)H] activity [PMID 12079357]
- Blvra has biliverdin reductase [NAD(P)H] activity; occurs in uterus [PMID 15081633]
- Blvra has biliverdin reductase [NAD(P)H] activity; occurs in extraembryonic component [PMID 15081633]
- Blvra acts causally upstream of or within heme catabolic process [PMID 12079357]
- Blvra has nucleotide binding [PMID 12079357]